Mcm6: innate immunity interactions
Curated in InnateDB. Organism: Mus musculus.

Eed interacts with Mcm6 (physical association). coimmunoprecipitation, stem cell, embryo, PMID 24457600; affinity chromatography technology, PMID 24457600